MNXR123668: RXN66-105.c

Reaction: 4-Oxo-4-(3-pyridyl)-butanamide (MNXM10234) = 4-oxo-4-(pyridin-3-yl)butanoate (MNXM97045)
Not balanced or not checked.
Compounds:
- 4-Oxo-4-(3-pyridyl)-butanamide (MNXM10234; chebi:166502), C9H10N2O2, charge 0, SMILES NC(=O)CCC(=O)C1=CC=CN=C1
- 4-oxo-4-(pyridin-3-yl)butanoate (MNXM97045; chebi:66942), C9H8NO3, charge -1, SMILES O=C([O-])CCC(=O)C1=CN=CC=C1

The same reaction in each source database:
- MetaCyc RXN66-105: 4-oxo-4-(3-pyridyl)-butanamide => 4-oxo-4-(3-pyridyl)-butanoate
- ModelSEED rxn26781 (RXN66-105.c): 4-(3-pyridyl)-4-oxobutyramide = 3-Succinoylpyridine
